Molecular mechanisms of adipose tissue insulin resistance: Schematic illustrating the interplay of ER stress, mitochondrial dysfunction, and inflammation in AT-IR
Adipose Tissue Insulin Resistance: A Key Driver of Metabolic Syndrome Pathogenesis. Atefeh Rabiee, et al. Biomedicines. 2025 Oct;13(10). PMC12561392, F3

Molecular mechanisms of adipose tissue insulin resistance: Schematic illustrating the interplay of ER stress, mitochondrial dysfunction, and inflammation in AT-IR. Under normal conditions (left), insulin signaling promotes glucose uptake and lipid storage. In insulin resistance (right), ER stress initiates the cascade by activating UPR and stress kinases (JNK, IKK-β), leading to inflammation via M1 macrophage recruitment and cytokine production. Mitochondrial dysfunction, driven by ROS, sustains chronic impairment, forming a feedback loop with ER stress. Solid arrows indicate direct molecular signaling pathways and temporal progression, while dashed arrows represent feedback mechanisms. “X” on the right panel indicates the condition when the connection between insulin and its’ receptors is impaired. In both panels, arrows pointing up indicate the upregulation and arrows pointing down indicate the downregulation
